aliskiren fumarate
Type: chemical
Organism: Homo sapiens
Identifier: CHEBI:53777

Targets:
1. aliskiren fumarate (chemical) down-regulates REN by chemical inhibition. Other